Striatal-enriched protein tyrosine phosphatase and Alzheimer’s disease
The Role of Striatal-Enriched Protein Tyrosine Phosphatase (STEP) in Cognition. Christopher James Fitzpatrick, et al. Front Neuroanat. 2011;5:47. PMC3149150, F3

Striatal-enriched protein tyrosine phosphatase and Alzheimer’s disease. Cognitive impairments in AD appear before the formation of Aβ plaques, suggesting that soluble Aβ may affect synaptic function. Soluble Aβ increases both STEP levels and phosphorylation. First, soluble Aβ inhibits STEP degradation by an Aβ-mediated inhibition of the ubiquitin proteasome pathway. Second, soluble Aβ directly binds and activates α7 nAChRs, leading to Ca2+ influx and activation of calcineurin. Calcineurin/PP1 then dephosphorylates and activates STEP. Active STEP promotes the dephosphorylation of Fyn, GluA2, and GluN2B (and other substrates not depicted). Dephosphorylation of Fyn inactivates it whereas dephosphorylation of GluN2B and GluA2 leads to NMDAR and AMPAR internalization from synaptosomal surface membranes and disruption of synaptic function.
